C2y-C5a:N1x+*-*+O5a:C1a+N2x-C1a+N1b; N1x-N1a:C2y-*:C1x-C1b; N2x-N1b:*-*:C1y+C2y-C1c+C5a
KEGG reaction class RC02661 (atom-type changes at the reaction centre, the different atoms and the matched atoms)

Substrate-product pairs:
  5-Hydroxyectoine / (2S,3S)-2-Acetamido-3-hydroxy-4-aminobutyrate
  Ectoine / N(alpha)-Acetyl-L-2,4-diaminobutyrate

Reactions:
  5-Hydroxyectoine + H2O <=> (2S,3S)-2-Acetamido-3-hydroxy-4-aminobutyrate (R13638)
  Ectoine + H2O <=> N(alpha)-Acetyl-L-2,4-diaminobutyrate (R09800)
